Curated chemical-gene interactions, Comparative Toxicogenomics Database
Organism: Mus musculus

Effects on cell and tissue processes:
- [Arsenic affects amine metabolic process] which results in increased abundance of the compound, in Serum (PMID 37888683)
- GW 4064 inhibits the reaction [[Arsenic affects amine metabolic process] which results in increased abundance of the compound], in Serum (PMID 37888683)

Compound: 3-methylbutyrylcarnitine (MeSH C027333)
